Pathway figure: Neuroimmune Control of Acute Kidney Injury and Inflammation
Paper: Neuroimmune Control of Acute Kidney Injury and Inflammation. Tsuyoshi Inoue, et al. Nephron. ;131(2):97-101. PMC4618761, F1

Caption: The cholinergic anti-inflammatory pathway links the nervous system and immune system. Activation of the pathway by vagal nerve stimulation suppresses inflammation and enhancing this pathway protects kidneys from acute injury. The efferent vagus nerve stimulates CD4-positive T cells in spleen via the splenic sympathetic nerve. Release of norepinephrine binds to beta adrenergic receptors on CD4+ T cells, which then elicits release of acetylcholine (ACh). ACh binding to alpha 7 nicotinic acetylcholine receptors (α7nAChRs) on macrophages produces an anti-inflammatory response, such as TNFα suppression. Ultrasound prior to kidney ischemia and reperfusion attenuates injury through either a neuronal or neuronal independent pathway that requires the spleen, CD4+ T cells, and α7nAChRs expressed on bone marrow-derived cells (17,18).
